Mechanism whereby RGC-32 regulates macrophage phagocytosis
Response Gene to Complement 32 Protein Promotes Macrophage Phagocytosis via Activation of Protein Kinase C Pathway. Rui Tang, et al. J Biol Chem. 2014 Aug 15;289(33):22715-22722. PMC4132778, FIGURE 8

The mechanism whereby RGC-32 regulates macrophage phagocytosis. Foreign particles stimulate PKC activation while recruiting RGC32 to macrophage membrane where RGC-32 directly binds to PKC and facilitates PKC-induced F-actin assembly, which promotes foreign particle internalization and phagocytosis.

Possible Homo sapiens genes, matched automatically to the figure's text: RGCC, PRKCZ, PRKCI, PRKCH, PRKCB, PRKCQ, PRKCA, PRKCG, PRKCE, PRKCD, PRKD3
